MNXR147291: acyl-[acyl-carrier protein]:NADP+ oxidoreductase

Reaction: a trans-2-enoyl-[acyl-carrier protein] (MNXM162559) + NADPH (MNXM738702) = NADP(+) (MNXM5) + Acyl-[acyl-carrier protein] (MNXM729094)
Not balanced or not checked.
Compounds:
- a trans-2-enoyl-[acyl-carrier protein] (MNXM162559; metacycM:TRANS-D2-ENOYL-ACP), C18H28N3O9PS*3, charge -1, SMILES [*]C/C=C/C(=O)SCCNC(=O)CCNC(=O)[C@H](O)C(C)(C)COP(=O)([O-])OC[C@H](N[*])C([*])=O
- NADPH (MNXM738702; chebi:57783), C21H26N7O17P3, charge -4, SMILES NC(=O)C1=CN([C@@H]2O[C@H](COP(=O)([O-])OP(=O)([O-])OC[C@H]3O[C@@H](N4C=NC5=C4N=CN=C5N)[C@H](OP(=O)([O-])[O-])[C@@H]3O)[C@@H](O)[C@H]2O)C=CC1
- NADP(+) (MNXM5; chebi:58349), C21H25N7O17P3, charge -3, SMILES NC(=O)C1=CC=C[N+]([C@@H]2O[C@H](COP(=O)([O-])OP(=O)([O-])OC[C@H]3O[C@@H](N4C=NC5=C4N=CN=C5N)[C@H](OP(=O)([O-])[O-])[C@@H]3O)[C@@H](O)[C@H]2O)=C1
- Acyl-[acyl-carrier protein] (MNXM729094; keggC:C00173), C3H4OS*2, charge 0, SMILES [*]CCC(=O)S[*]
EC numbers: 1.3.1.-; 1.3.1.10 (enoyl-[acyl-carrier-protein] reductase (NADPH, Si-specific)); 1.3.1.104 (enoyl-[acyl-carrier-protein] reductase); 1.3.1.39 (enoyl-[acyl-carrier-protein] reductase (NADPH, Re-specific))

The same reaction in each source database:
- KEGG R01404 (acyl-[acyl-carrier protein]:NADP+ oxidoreductase): Acyl-[acyl-carrier protein] + NADP+ <=> trans-2,3-Dehydroacyl-[acyl-carrier protein] + NADPH + H+
